Reaction: Geranyl diphosphate <=> cis-Citral
KEGG reaction R08394

[Equation]
Geranyl diphosphate <=> cis-Citral

[Compounds]
Geranyl diphosphate (C00341, C10H20O7P2)
cis-Citral (C09847, C10H16O)

[Substrate-product pairs]
Geranyl diphosphate / cis-Citral (RC02166)

[Pathways]
Biosynthesis of secondary metabolites (map01110)

[Comment]
multi-step reaction (see R08393+R08083)
incomplete reaction
